DAMPs and PAMPs with their PRRs
Molecular mechanisms of acute inflammation: systemic responses and kidney-specific pathophysiology. Forough Chelangarimiyandoab, et al. Function (Oxf). 2026 Feb 1;7(1). PMC12790851, F1

Schematic representation of DAMPs and PAMPs with their PRRs. This schematic illustrates how the innate immune system detects sterile and infectious stimuli via PRRs. A: DAMPs derived from the extracellular matrix, cytosol, and mitochondria—including HMGB1, histones, ATP, DNA, tenascin C, and others—are recognized by TLRs and purinergic receptors. B: PAMPs from viruses, fungi, and gram-positive or gram-negative bacteria—such as LPS, peptidoglycan, flagellin, and microbial nucleic acids—engage corresponding PRRs. Together, these interactions activate downstream inflammatory signaling pathways central to immune defense and tissue homeostasis. ATP, adenosine triphosphate; CLR, C-type lectin receptor; DAMPs, damage-associated molecular patterns; DNA, deoxyribonucleic acid; ECM, extracellular matrix; FPR, formyl peptide receptor; FPs, formyl peptides; GP, glycoproteins; GPI, glycosylphosphatidylinositol; HA, hyaluronan; HMGB1, high mobility group box 1; HSPs, heat shock proteins; LP, lipoproteins; LPS, lipopolysaccharide; LTA, lipoteichoic acid; mtDNA, mitochondrial DNA; NLR, NOD-like receptor; PAMPs, pathogen-associated molecular patterns; PRRs, pattern recognition receptors; P2X4, purinergic receptor P2X4; P2X7, purinergic receptor P2X7; P2Y14, purinergic receptor P2Y14; Tfam, mitochondrial transcription factor A; TLR, Toll-like receptor; UDP-Sugars, uridine diphosphate-sugars

Candidate Homo sapiens genes, from OCR of the figure and alias matching: TLR4, TLR2, TFAM, TLR9, HMGB1, TLR5, TLR3, TLR7, TLR8, CD14, TLR1, TLR6, LTA, GPI
